Pathway figure: High-mobility group box 1 (HMGB1) in COVID-19: extrapolation of dangerous liaisons
Paper: High-mobility group box 1 (HMGB1) in COVID-19: extrapolation of dangerous liaisons. Hayder M. Al-kuraishy, et al. Inflammopharmacology. 2022;30(3):811-820. PMC9040700, F1
Possible Homo sapiens genes, matched automatically to the figure's text: TLR2, MYD88, TLR4, HMGB1, MTOR

Caption: Role of HMGB1 in the development of acute lung injury (ALI): extracellular high-mobility group box 1 (HMGB1) activates cell membrane TLR2, TLR4 and RAGE receptors. Activation of RAGE receptors leads to triggering of ROS-dependent activation of MAPK pathway. Though, activations of TLR2 and TLR4 by HMGB1 trigger activations of intracellular myeloid differentiation 88 (MyD88), which activates inhibitor of nuclear factor kappa B kinase (IKK-β). Both of IKK-β and mitogen-activated protein kinase (MAPK) stimulate NF-κB signaling pathway. However, extracellular HMGB1 may directly activate NF-κB through phosphatidyl-inositol 3 kinase (PI3K) and mammalian target of rapamycin (mTOR) independent of TLRs or RAGE receptors leading to release of pro-inflammatory cytokines that result in ALI
